Organism: Corynebacterium glutamicum ATCC 13032
Source: CoryneRegNet 7

Activated targets (9):
Operon starting at cg2635
  - catC (cg2634): predicted
  - catB (cg2635): predicted
- catA1 (cg2636): predicted
Operon starting at cg2637
  - benB (cg2638): predicted
  - benC (cg2639): predicted
  - benA (cg2637): predicted
  - benD (cg2640): predicted
Operon starting at cg2642
  - benE (cg2643): predicted
  - benK1 (cg2642): predicted

Regulon: cg2641 regulon
